Curated chemical-gene interactions, Comparative Toxicogenomics Database
Organism: Homo sapiens

The compound analog affects the activity of protein:
- ABCB1, ABCC1, ABCG2 (PMID 15771464)

Compound: taxane (MeSH C080625)
